heptadecanoyl-CoA + 2-oxoglutarate + O2 = 2-hydroxyheptadecanoyl-CoA + succinate + CO2
Rhea reaction RHEA:54616

Participants:
- heptadecanoyl-CoA [heptadecanoyl-CoA(4−)]: CHEBI:74307; formula C38H64N7O17P3S, charge -4; SMILES CCCCCCCCCCCCCCCCC(=O)SCCNC(=O)CCNC(=O)[C@H](O)C(C)(C)COP(=O)([O-])OP(=O)([O-])OC[C@H]1O[C@@H](n2cnc3c(N)ncnc32)[C@H](O)[C@@H]1OP(=O)([O-])[O-]
- 2-oxoglutarate [2-oxoglutarate(2−)]: CHEBI:16810; formula C5H4O5, charge -2; SMILES O=C([O-])CCC(=O)C(=O)[O-]
- O2 [dioxygen]: CHEBI:15379; formula O2, charge 0; SMILES O=O
- 2-hydroxyheptadecanoyl-CoA [2-hydroxyheptadecanoyl-CoA(4−)]: CHEBI:138297; formula C38H64N7O18P3S, charge -4; SMILES CCCCCCCCCCCCCCCC(O)C(=O)SCCNC(=O)CCNC(=O)[C@H](O)C(C)(C)COP(=O)([O-])OP(=O)([O-])OC[C@H]1O[C@@H](n2cnc3c(N)ncnc32)[C@H](O)[C@@H]1OP(=O)([O-])[O-]
- succinate [succinate(2−)]: CHEBI:30031; formula C4H4O4, charge -2; SMILES O=C([O-])CCC(=O)[O-]
- CO2 [carbon dioxide]: CHEBI:16526; formula CO2, charge 0; SMILES O=C=O
Reaction SMILES (left to right): CCCCCCCCCCCCCCCCC(=O)SCCNC(=O)CCNC(=O)[C@H](O)C(C)(C)COP(=O)([O-])OP(=O)([O-])OC[C@H]1O[C@@H](N2C=NC3=C2N=CN=C3N)[C@H](O)[C@@H]1OP(=O)([O-])[O-].O=C([O-])CCC(=O)C(=O)[O-].O=O>>CCCCCCCCCCCCCCCC(O)C(=O)SCCNC(=O)CCNC(=O)[C@H](O)C(C)(C)COP(=O)([O-])OP(=O)([O-])OC[C@H]1O[C@@H](N2C=NC3=C2N=CN=C3N)[C@H](O)[C@@H]1OP(=O)([O-])[O-].O=C([O-])CCC(=O)[O-].O=C=O
Status: approved, chemically balanced.

Enzymes curated in Swiss-Prot (4 proteins, 4 organisms):
- Homo sapiens (Human): PHYH, Phytanoyl-CoA dioxygenase, peroxisomal (O14832; physiological direction left-to-right; experimental; PMID:12031666)
- Bos taurus (Bovine): PHYH, Phytanoyl-CoA dioxygenase, peroxisomal (O18778; physiological direction left-to-right; by similarity)
- Mus musculus (Mouse): Phyh, Phytanoyl-CoA dioxygenase, peroxisomal (O35386; physiological direction left-to-right; by similarity)
- Rattus norvegicus (Rat): Phyh, Phytanoyl-CoA dioxygenase, peroxisomal (P57093; physiological direction left-to-right; by similarity)

Literature: PMID:12031666
